ATXN1 (ataxin 1)
Homo sapiens, OmniPath curated transcription factor targets

Targets, with the resources that list them (1):
- CDH1 (cadherin 1): SIGNOR; PMID 21315774
